BioModels MODEL2209260001: Grignard2022 - Detyrosination/Tyrosination Model in neurons and proliferative cells

SBML files for the mathematical model from the publication "Mathematical modeling of the microtubule detyrosination/tyrosination cycle for cell-based drug screening design"


Species
- TubDetyr: symbol s0; initial 0
- MTDetyr: symbol s1; initial 0
- TubTyr: symbol s2; initial 5
- MTTyr: symbol s3; initial 0
- TCP: symbol s4; initial 1
- TTL: symbol s5; initial 1

Reactions
1. r18: TubDetyr => MTDetyr
   rate = s0 * p9
2. r19: TubTyr => MTTyr
   rate = s2 * p10
3. r20: MTDetyr => TubDetyr
   rate = s1 * p11 / (s1 + p12)
4. r21: MTTyr => TubTyr
   rate = s3 * p13 / (s3 + p14)
5. r22: MTTyr + TCP => MTDetyr + TCP
   rate = s3 * s4 * p6
6. r23: TubDetyr => TubTyr
   rate = s0 * p7 / (p8 + s0)

Rules and equations
- f15 = s2 + s3
- f16 = s0 + s1
- f17 = f15 / (f16 + 1e-06)

Parameters
p6 (k1) = 1; p7 (Vm2) = 0.2; p8 (Km2) = 1.9; p9 (kp1) = 0.975; p10 (kp2) = 0.975; p11 (km1) = 0.478; p12 (mc1) = 1; p13 (km2) = 4.78; p14 (mc2) = 1